Pathway: UMP biosynthesis via salvage pathway
Organism: Edwardsiella ictaluri (strain 93-146)

Class: Pyrimidine metabolism

Sub-pathway: UMP from uracil
Step 1 of 1: Uracil phosphoribosyltransferase, gene upp (NT01EI_1192), UniProt C5BHQ5, EC 2.4.2.9
  UMP + diphosphate = 5-phospho-alpha-D-ribose 1-diphosphate + uracil [RHEA:13017]
  Cofactors: Mg(2+)
  Regulation: Allosterically activated by GTP.
  Function: Catalyzes the conversion of uracil and 5-phospho-alpha-D-ribose 1-diphosphate (PRPP) to UMP and diphosphate.
  Evidence for the pathway: by sequence model
